YOR29-10 (Lipid droplet phospholipase 1, Q08448), Saccharomyces cerevisiae S288c

Lipid metabolism enzyme curated in SwissLipids (SLP:000001976). Curated reactions: 6.

1. H2O + 1-acyl-sn-glycero-3-phosphoethanolamine => H+ + sn-glycero-3-phosphoethanolamine + Fatty acids (RHEA:32968)
2. a 1-(9Z-octadecenoyl)-2-acyl-sn-glycero-3-phosphocholine + H2O => a 1-(9Z-octadecenoyl)-sn-glycero-3-phosphocholine + a fatty acid + H(+) (RHEA:62037)
3. a 1-(9Z-octadecenoyl)-2-acyl-sn-glycero-3-phosphate + H2O => 1-(9Z-octadecenoyl)-sn-glycero-3-phosphate + a fatty acid + H(+) (RHEA:62053)
4. an N-aryl-1,2-dihexadecanoyl-sn-glycero-3-phosphoethanolamine + H2O => an N-aryl-1-hexadecanoyl-sn-glycero-3-phosphoethanolamine + H(+) + hexadecanoate (RHEA:62049)
5. a 1-(9Z-octadecenoyl)-2-acyl-sn-glycero-3-phosphoglycerol + H2O => (9Z)-octadecenoate + a 2-acyl-sn-glycero-3-phosphoglycerol + H(+) (RHEA:62045)
6. 1,2-dihexadecanoyl-sn-glycero-3-phosphoethanolamine + H2O => 1-hexadecanoyl-sn-glycero-3-phosphoethanolamine + H(+) + hexadecanoate (RHEA:62101)